Relations of Homo sapiens ANXA2P3 in Comparative Toxicogenomics Database, through Pathway Commons
Pathway Commons computed the links between genes from records about chemicals. Many just mean that two genes share a chemical or a treatment in the cited papers.

ANXA2P3 has its expression controlled by INS [PMID 28628672]; NOG [PMID 27188386].
ANXA2P3 is affected by 17beta-estradiol [PMID 20823114]; 3-isobutyl-1-methyl-7H-xanthine [PMID 28628672]; bisphenol A [PMID 28628672]; bisphenol F [PMID 28628672]; bucladesine [PMID 20823114]; butan-1-ol [PMID 29432896]; cyclosporin A [PMID 22147139]; dexamethasone [PMID 28628672]; dorsomorphin [PMID 27188386]; indometacin [PMID 28628672]; medroxyprogesterone acetate [PMID 20823114]; mercury dibromide [PMID 26272509, 27188386]; panobinostat [PMID 26272509, 27188386]; phenylmercury acetate [PMID 26272509, 27188386]; silicon dioxide [PMID 25351596]; trichostatin A [PMID 24935251, 26272509, 27188386]; valproic acid [PMID 19101580, 24383497, 26272509, 27188386, 28001369].